superpathway of L-threonine biosynthesis

Organism: Escherichia coli K-12 MG1655
Source: EcoCyc 27.1

Reaction steps:
[L-aspartate biosynthesis]
1. oxaloacetate + L-glutamate <=> L-aspartate + 2-oxoglutarate (EC 2.6.1.1; ASPAMINOTRANS-RXN)
   enzyme: aspartate transaminase, encoded by aspC (b0928); cofactors: pyridoxal 5'-phosphate; inhibited by maleate (competitive), 2-methylaspartate (allosteric), (S)-4-amino-4,5-dihydro-2-thiophenecarboxylate; evidence: experimental, PMID 11736651, 352693
[L-homoserine biosynthesis]
2. L-aspartate + ATP => L-aspartyl-4-phosphate + ADP (EC 2.7.2.4; ASPARTATEKIN-RXN)
   enzyme: aspartate kinase, encoded by thrA (b0002); activated by L-homoserine; inhibited by L-threonine (competitive), L-lysine; Km L-aspartyl-4-phosphate 17 µM, ADP 250 µM, ATP 980 µM, L-aspartate 970 µM; evidence: experimental, PMID 11368768
   enzyme: aspartate kinase, encoded by lysC (b4024); inhibited by L-lysine (allosteric), S-(2-aminoethyl)-L-cysteine, L-leucine; Km L-aspartate 510 µM, L-aspartate 600 µM, L-aspartyl-4-phosphate 17 µM, ADP 250 µM, ATP 220 µM, L-aspartate 320 µM; kcat L-aspartate 98 /s; evidence: experimental, PMID 11368768, 14623187, 6249791. Note: The Ki for L-lysine is 0.391 mM [PMID 11368768]. A variety of other inhibitors and alternative substrates have been reported [PMID 8914836].
   enzyme: aspartate kinase, encoded by metL (b3940); evidence: experimental, PMID 4889171
3. H+ + NADPH + L-aspartyl-4-phosphate <=> NADP+ + phosphate + L-aspartate-semialdehyde (EC 1.2.1.11; ASPARTATE-SEMIALDEHYDE-DEHYDROGENASE-RXN)
   enzyme: aspartate-semialdehyde dehydrogenase, encoded by asd (b3433); inhibited by K+, Na+, borate, L-cystine, tris, L-2-amino-4-oxo-5-chloropentanoate (competitive), N-ethylmaleimide (noncompetitive), glutathione, iodoacetate (noncompetitive), ammonium, p-hydroxymercuribenzoate (noncompetitive), 5,5'-dithio-bis-2-nitrobenzoate; Km phosphate 2900 µM, NADPH 29 µM, L-aspartyl-4-phosphate 22 µM, L-aspartate-semialdehyde 110 µM, phosphate 10000 µM, NADP+ 144 µM; evidence: experimental, PMID 14726201. Note: L-2-amino-4-oxo-5-chloropentanoic acid is an irreversible competitive inhibitor that binds the active-site cysteine [PMID 6102911]. Glutathione is an inhibitor in its oxidized state [PMID 14726201].
4. NAD(P)H + L-aspartate-semialdehyde + H+ => NAD(P)+ + L-homoserine (EC 1.1.1.3; HOMOSERDEHYDROG-RXN)
   enzyme: homoserine dehydrogenase, encoded by metL (b3940); evidence: experimental, PMID 4889171
   enzyme: homoserine dehydrogenase, encoded by thrA (b0002); activated by ATP, K+, L-threonine (allosteric); inhibited by L-2-amino-4-oxo-5-chloropentanoate, L-threonine; Km L-aspartate-semialdehyde 240 µM, NAD(P)H 37 µM, NAD(P)+ 67 µM, L-homoserine 3390 µM; evidence: experimental, PMID 11368768. Note: The Ki for threonine is 97 µM [PMID 11368768].
[L-threonine biosynthesis]
5. L-homoserine + ATP => H+ + O-phospho-L-homoserine + ADP (EC 2.7.1.39; HOMOSERKIN-RXN)
   enzyme: homoserine kinase, encoded by thrB (b0003); cofactors: K+, Mg2+; inhibited by L-homocysteine (competitive), 2-aminobutyrate (competitive), L-homoserine, L-cysteine (competitive), L-threonine (competitive), L-lysine (noncompetitive), 2-chloro-L-alanine (competitive), butanoate, L-arginine, L-histidine, L-isoleucine, isovalerate, L-lysine, L-valine; Km L-homoserine 150 µM, ATP 200 µM; evidence: experimental, PMID 6097184, 4364023, 177283, 8660667, 8973190, 11368768
6. O-phospho-L-homoserine + H2O => phosphate + L-threonine (EC 4.2.3.1; THRESYN-RXN)
   enzyme: threonine synthase, encoded by thrC (b0004); cofactors: pyridoxal 5'-phosphate; inhibited by 4-phospho-hydroxy-L-threonine; Km O-phospho-L-homoserine 500 µM, O-phospho-L-homoserine 310 µM; kcat O-phospho-L-homoserine 7.33 /s; evidence: experimental, PMID 6316258, 6150934, 7907888, 11368768, 7902068. Note: L-threo-3-hydroxy-homoserine phosphate is an inhibitor at concentrations of 5 mM and 2 mM. L-threo-3-hydroxyhomoserine can also be metabolized by ThrB to generate L-threo-3-hydroxy-homoserine phosphate that will then inhibit ThrC [PMID 6150934].  Alternative substrates as well as inhibitors of the enzyme have been evaluated [PMID 7907888].

Genes (7): aspC, thrA, lysC, metL, asd, thrB, thrC

Identifier: THRESYN-PWY
Pathway class: Threonine Biosynthesis
Part of: superpathway of L-lysine, L-threonine and L-methionine biosynthesis I
Sub-pathways: L-aspartate biosynthesis; L-threonine biosynthesis; L-homoserine biosynthesis
Evidence: experimental
References: PMID 11368768, 13129211, 6150934

Summary:
The overall superpathway of threonine biosynthesis as shown here covers the entire process of converting the central energy metabolism molecule oxaloacetate into threonine.

This pathway is regulated at multiple points by its end product, both via enzyme inhibition and attenuation. Attenuation in response to isoleucine and threonine represses the second, fourth, fifth, and sixth steps in this pathway. In addition, the enzymatic activity of ThrA is inhibited by threonine, regulating flux through the second and fourth steps in the pathway.

The presence of three enzymes carrying out the second step and two enzymes carrying out the fourth step in the threonine biosynthesis pathway reflects the many downstream products that depend on those reaction steps. Look at the superpathway of L-lysine, L-threonine and L-methionine biosynthesis I for a full explanation of the overarching regulatory relationships affecting these pathway steps.
